A KEGG ortholog group

This ortholog is (-)-cyatha-3,12-diene synthase.
KEGG ortholog K26350
Symbol: ERIG
EC: 4.2.3.206
